Reaction: L-Nicotine <-> L-Nicotine (SABIO-RK)

Arthrobacter nicotinovorans: enzyme, Q8GAG0. Source: Sequence of the 165-kilobase catabolic plasmid pAO1 from Arthrobacter nicotinovorans and identification of a pAO1-dependent nicotine uptake system (PMID 12618462).
  - L-Nicotine => L-Nicotine; rate law Michaelis-Menten; Vmax 1e-08 ± 1e-09 mol s^-1 g^-1, Km(L-Nicotine) 5.6e-06 ± 2.2e-06 M, concentration(L-Nicotine) 2e-06 to 8e-05 M